Activation of XBP1 by IRE1 in UPR (Human)
GO-CAM causal activity model. Organism: Homo sapiens.

Activities in causal order:
1. protein sequestering activity, enabled by HSPA5 [PMID 19538957]
   input: ERN1 [PMID 19538957]
   occurs in: endoplasmic reticulum lumen [PMID 19538957]
   part of: regulation of IRE1-mediated unfolded protein response [PMID 19538957]
   directly negatively regulates (-) step 2 (ERN1 RNA endonuclease activity) [PMID 19538957]
2. RNA endonuclease activity, enabled by ERN1 [PMID 9637683]
   input: XBP1 [PMID 9637683]
   occurs in: cytoplasm [PMID 19622636]
   part of: mRNA splicing, via endonucleolytic cleavage and ligation (part of IRE1-mediated unfolded protein response) [PMID 11779464]
   provides input for step 4 (RTCB RNA ligase (GTP) activity) [PMID 9637683]
3. protein guanylyltransferase activity, enabled by TSLIG1 (part of tRNA-splicing ligase complex) [PMID 38493148]
   input: RTCB [PMID 38493148]
   occurs in: cytoplasm [PMID 21311021]
   part of: mRNA splicing, via endonucleolytic cleavage and ligation (part of IRE1-mediated unfolded protein response) [PMID 24870230]
   directly positively regulates (+) step 4 (RTCB RNA ligase (GTP) activity) [PMID 38493148]
4. RNA ligase (GTP) activity, enabled by RTCB (part of tRNA-splicing ligase complex) [PMID 21311021]
   input: XBP1 [PMID 21311021]
   occurs in: cytoplasm [PMID 24608264]
   part of: mRNA splicing, via endonucleolytic cleavage and ligation (part of IRE1-mediated unfolded protein response) [PMID 21311021, PMID 25378478]
   indirectly positively regulates (+) step 6 (XBP1 DNA-binding transcription factor activity) [PMID 21311021]
5. RNA polymerase II transcription regulatory region sequence-specific DNA binding, enabled by ATF6 [PMID 11779464]
   input: XBP1 [PMID 11779464]
   occurs in: nucleus [GO_REF:0000036]
   part of: ATF6-mediated unfolded protein response [PMID 32046286]
   indirectly positively regulates (+) step 6 (XBP1 DNA-binding transcription factor activity) [PMID 11779464]
6. DNA-binding transcription factor activity, enabled by XBP1 [PMID 11779464]
   input: HSPA5 [PMID 11779464]
   occurs in: nucleus [PMID 11779464]
   part of: IRE1-mediated unfolded protein response [PMID 11779464]
   indirectly positively regulates (+) step 7 (HSPA5 protein folding chaperone) [PMID 11779464]
7. protein folding chaperone, enabled by HSPA5 [GO_REF:0000033]
   part of: IRE1-mediated unfolded protein response

Gene products: ATF6, ERN1, HSPA5, RTCB, TSLIG1, XBP1